Increase, Hyperplasia (glandular epithelial cells of endometrium)
Key event 772, AOP-Wiki

Level of organisation: Cellular
Cell type: glandular cell of endometrium
Organ: endometrium
Component: process endometrium hyperplasia (MP:0009092), object glandular cell of endometrium (CL:0002656), action increased
Component: process hyperplasia (D006965), object glandular epithelial cell (CL:0000150), action increased
Upstream events: Decreased, Progesterone from corpus luteum; Promotion, Sine oculis homeobox 1 positive progenitor cells in endometrium; Expression of factors ruling proliferation, modified
Downstream events: Increase, Endometrial adenocarcinomas; Increased, adenosquamous carcinomas of endometrium; Genomic instability
Taxa (evidence): mammals (high), rodentia (high)
Life stages: Adult, reproductively mature (high), Adult (high)
Sex: Female (high)

Part of:
- Increased dopaminergic activity leading to endometrial adenocarcinomas (in Wistar rat) (AOP 112, as key event)
- Early-life estrogen receptor agonism leading to endometrial adenosquamous carcinoma via promotion of sine oculis homeobox 1 progenitor cells (AOP 167, as key event)
- Activation of uterine estrogen receptor-alfa leading to endometrial adenocarcinoma, via epigenetic modulation (AOP 503, as key event)

How it works:
Endometrial hyperplasia is a proliferation of endometrial glands characterized by an increase in the gland-to-stroma ration when compared with normal proliferative endometrium.
In 2014 the World Health Organization (WHO) updated their classification system to include two categories (Kurman 2014).
- Hyperplasia without atypia – an overgrowth of endometrial cells that still appear relatively normal and are less likely to develop into cancer.
- Atypical hyperplasia – an abnormal epithelial cell proliferation that is not extensive enough to be classified as carcinoma in situ. It is considered a non-cancerous, or benign, condition but is also a high-risk lesion for the later development of breast cancer

How it is measured or detected:
OECD (2007), Test No. 440: Uterotrophic Bioassay in Rodents: A short-term screening test for oestrogenic properties, OECD Guidelines for the Testing of Chemicals, Section 4, OECD Publishing, Paris, https://doi.org/10.1787/9789264067417-en
- Hematoxylin and Eosin staining to visualize the cellular and architectural changes indicative of hyperplasia.
- Immunohistochemistry staining by using specific antibodies to identify abnormal or increased levels of certain proteins.
- Morphometry to conduct quantitaive analysis of tissue features.

Taxonomic applicability:
Taxonomic Applicability
Endometrial hyperplasia is well established in human gynecology but has also been measured in:
- Dogs and Cats (Schlafer & Foster 2016 and Potter et al., 1991)
- Chinchilla (Granson et al., 2011)
- Pigs (Wood et al., 2020)
- Wild canids (Asa et al., 2014)
It plausibly applies to all mammals.
Lifestage Applicability
In humans, endometrial hyperplasia has been shown to occur from reproductive age (19-39) through peri and post-menopausal stages (Takai et al., 2016 and Reed et al., 2009), with incidence in younger women possibly related to symptomatic uterine conditions.
Sex Applicability
Endometrial hyperplasia is a female only condition, as it affects the endometrium, which the lining of the uterus.

References:
Asa, C. S., Bauman, K. L., Devery, S., Zordan, M., Camilo, G. R., Boutelle, S., & Moresco, A. (2014). Factors associated with uterine endometrial hyperplasia and pyometra in wild canids: implications for fertility. Zoo Biology, 33(1), 8-19.
Granson, H. J., Carr, A. P., Parker, D., & Davies, J. L. (2011). Cystic endometrial hyperplasia and chronic endometritis in a chinchilla. Journal of the American Veterinary Medical Association, 239(2), 233-236.
Kurman, R. J., Carcangiu, M. L., Herrington, C. S., & Young, R. H. (2014). WHO classification of tumours of the female reproductive organs (IARC WHO classification of tumours). World Health Organization, 1-309.
Potter, K., Hancock, D. H., & Gallina, A. M. (1991). Clinical and pathologic features of endometrial hyperplasia, pyometra, and endometritis in cats: 79 cases (1980-1985). Journal of the American veterinary medical association, 198(8), 1427-1431.
Reed, S. D., Newton, K. M., Clinton, W. L., Epplein, M., Garcia, R., Allison, K., ... & Weiss, N. S. (2009). Incidence of endometrial hyperplasia. American journal of obstetrics and gynecology, 200(6), 678-e1.
Schlafer, D. H., & Foster, R. A. (2016). Female genital system. Jubb, Kennedy & Palmer's Pathology of Domestic Animals: Volume 3, 358.
Takai, I. U., Bukar, M., Mayun, A. A., Ugwa, E. A., Audu, B. M., & Abdurrahman, A. (2016). Endometrial hyperplasia: A-2 decade retrospective analysis of histopathological pattern at a university teaching hospital in Northern Nigeria. Sub-Saharan African Journal of Medicine, 3(4), 171-175.
Wood, P., Hall, J. L., McMillan, M., Constantino‐Casas, F., & Hughes, K. (2020). Presence of cystic endometrial hyperplasia and uterine tumours in older pet pigs in the UK. Veterinary Record Case Reports, 8(1), e000924.